Organism: Escherichia coli K-12 MG1655
Source: sRNATarBase 3

Repressed targets (2):
- hokB, toxin HokB: mRNA target
- mokB, putative regulatory protein MokB: mRNA target

Small RNA: sokB
Regulator gene: ncRNA
